Reactions and enzymes of one metabolic pathway
- palmitoyl-[glycerolipid] 7-desaturase (EC 1.14.19.42) [Arabidopsis thaliana ADS3]: 1-18:1-2-16:0-monogalactosyldiacylglycerol + dioxygen + reduced ferredoxin [iron-sulfur] cluster + H+ = 1-18:1-2-16:1-monogalactosyldiacylglycerol + H2O + oxidized ferredoxin [iron-sulfur] cluster
   note: natural substrates, generic, protein
   ids: MetaCyc RXN-1728
- acyl-lipid (n+3)-(Z)-desaturase (ferredoxin) (EC 1.14.19.23) [Arabidopsis thaliana FAD6]: 1-18:1-2-16:0-monogalactosyldiacylglycerol + dioxygen + reduced ferredoxin [iron-sulfur] cluster + H+ = 1-18:2-2-16:0-monogalactosyldiacylglycerol + H2O + oxidized ferredoxin [iron-sulfur] cluster
   note: natural substrates, generic, protein
   ids: MetaCyc RXN-8294
- sn-2 acyl-lipid omega-3 desaturase (ferredoxin) (EC 1.14.19.35) [Arabidopsis thaliana FAD7, FAD8]: 1-18:2-2-16:0-monogalactosyldiacylglycerol + dioxygen + reduced ferredoxin [iron-sulfur] cluster + H+ = 1-18:3-2-16:0-monogalactosyldiacylglycerol + H2O + oxidized ferredoxin [iron-sulfur] cluster
   note: natural substrates, generic, protein
   ids: MetaCyc RXN-8295
- acyl-lipid (n+3)-(Z)-desaturase (ferredoxin) (EC 1.14.19.23) [Arabidopsis thaliana FAD6]: 1-18:1-2-16:1-monogalactosyldiacylglycerol + dioxygen + reduced ferredoxin [iron-sulfur] cluster + H+ = 1-18:2-2-16:1-monogalactosyldiacylglycerol + H2O + oxidized ferredoxin [iron-sulfur] cluster
   note: natural substrates, generic, protein
   ids: MetaCyc RXN-8296
- sn-2 acyl-lipid omega-3 desaturase (ferredoxin) (EC 1.14.19.35) [Arabidopsis thaliana FAD7, FAD8]: 1-18:2-2-16:1-monogalactosyldiacylglycerol + dioxygen + reduced ferredoxin [iron-sulfur] cluster + H+ = 1-18:3-2-16:1-monogalactosyldiacylglycerol + H2O + oxidized ferredoxin [iron-sulfur] cluster
   note: natural substrates, generic, protein
   ids: MetaCyc RXN-8297
- acyl-lipid (n+3)-(Z)-desaturase (ferredoxin) (EC 1.14.19.23) [Arabidopsis thaliana FAD6]: 1-18:1-2-16:2-monogalactosyldiacylglycerol + dioxygen + reduced ferredoxin [iron-sulfur] cluster + H+ = 1-18:2-2-16:2-monogalactosyldiacylglycerol + H2O + oxidized ferredoxin [iron-sulfur] cluster
   note: natural substrates, generic, protein
   ids: MetaCyc RXN-8298
- sn-2 acyl-lipid omega-3 desaturase (ferredoxin) (EC 1.14.19.35) [Arabidopsis thaliana FAD7, FAD8]: 1-18:2-2-16:2-monogalactosyldiacylglycerol + dioxygen + reduced ferredoxin [iron-sulfur] cluster + H+ = 1-18:3-2-16:2-monogalactosyldiacylglycerol + H2O + oxidized ferredoxin [iron-sulfur] cluster
   note: natural substrates, generic, protein
   ids: MetaCyc RXN-8299
- acyl-lipid (n+3)-(Z)-desaturase (ferredoxin) (EC 1.14.19.23) [Arabidopsis thaliana FAD6]: 1-18:1-2-16:3-monogalactosyldiacylglycerol + dioxygen + reduced ferredoxin [iron-sulfur] cluster + H+ = 1-18:2-2-16:3-monogalactosyldiacylglycerol + H2O + oxidized ferredoxin [iron-sulfur] cluster
   note: natural substrates, generic, protein
   ids: MetaCyc RXN-8300
- sn-2 acyl-lipid omega-3 desaturase (ferredoxin) (EC 1.14.19.35) [Arabidopsis thaliana FAD7, FAD8]: 1-18:2-2-16:3-monogalactosyldiacylglycerol + dioxygen + reduced ferredoxin [iron-sulfur] cluster + H+ = 1-18:3-2-16:3-monogalactosyldiacylglycerol + H2O + oxidized ferredoxin [iron-sulfur] cluster
   note: natural substrates, generic, protein
   ids: MetaCyc RXN-8301
- acyl-lipid (n+3)-(Z)-desaturase (ferredoxin) (EC 1.14.19.23) [Arabidopsis thaliana FAD6]: 1-18:1-2-16:1-monogalactosyldiacylglycerol + dioxygen + reduced ferredoxin [iron-sulfur] cluster + H+ = 1-18:1-2-16:2-monogalactosyldiacylglycerol + H2O + oxidized ferredoxin [iron-sulfur] cluster
   note: natural substrates, generic, protein
   ids: MetaCyc RXN-8302
- sn-2 acyl-lipid omega-3 desaturase (ferredoxin) (EC 1.14.19.35) [Arabidopsis thaliana FAD7, FAD8]: 1-18:1-2-16:2-monogalactosyldiacylglycerol + dioxygen + reduced ferredoxin [iron-sulfur] cluster + H+ = 1-18:1-2-16:3-monogalactosyldiacylglycerol + H2O + oxidized ferredoxin [iron-sulfur] cluster
   note: natural substrates, generic, protein
   ids: MetaCyc RXN-8303
- palmitoyl-[glycerolipid] 7-desaturase (EC 1.14.19.42) [Arabidopsis thaliana ADS3]: 1-18:2-2-16:0-monogalactosyldiacylglycerol + dioxygen + reduced ferredoxin [iron-sulfur] cluster + H+ = 1-18:2-2-16:1-monogalactosyldiacylglycerol + H2O + oxidized ferredoxin [iron-sulfur] cluster
   note: natural substrates, generic, protein
   ids: MetaCyc RXN-8304
- acyl-lipid (n+3)-(Z)-desaturase (ferredoxin) (EC 1.14.19.23) [Arabidopsis thaliana FAD6]: 1-18:2-2-16:1-monogalactosyldiacylglycerol + dioxygen + reduced ferredoxin [iron-sulfur] cluster + H+ = 1-18:2-2-16:2-monogalactosyldiacylglycerol + H2O + oxidized ferredoxin [iron-sulfur] cluster
   note: natural substrates, generic, protein
   ids: MetaCyc RXN-8305
- sn-2 acyl-lipid omega-3 desaturase (ferredoxin) (EC 1.14.19.35) [Arabidopsis thaliana FAD7, FAD8]: 1-18:2-2-16:2-monogalactosyldiacylglycerol + dioxygen + reduced ferredoxin [iron-sulfur] cluster + H+ = 1-18:2-2-16:3-monogalactosyldiacylglycerol + H2O + oxidized ferredoxin [iron-sulfur] cluster
   note: natural substrates, generic, protein
   ids: MetaCyc RXN-8306
- palmitoyl-[glycerolipid] 7-desaturase (EC 1.14.19.42) [Arabidopsis thaliana ADS3]: 1-18:3-2-16:0-monogalactosyldiacylglycerol + dioxygen + reduced ferredoxin [iron-sulfur] cluster + H+ = 1-18:3-2-16:1-monogalactosyldiacylglycerol + H2O + oxidized ferredoxin [iron-sulfur] cluster
   note: natural substrates, generic, protein
   ids: MetaCyc RXN-8307
- acyl-lipid (n+3)-(Z)-desaturase (ferredoxin) (EC 1.14.19.23) [Arabidopsis thaliana FAD6]: 1-18:3-2-16:1-monogalactosyldiacylglycerol + dioxygen + reduced ferredoxin [iron-sulfur] cluster + H+ = 1-18:3-2-16:2-monogalactosyldiacylglycerol + H2O + oxidized ferredoxin [iron-sulfur] cluster
   note: natural substrates, generic, protein
   ids: MetaCyc RXN-8308
- sn-2 acyl-lipid omega-3 desaturase (ferredoxin) (EC 1.14.19.35) [Arabidopsis thaliana FAD7, FAD8]: 1-18:3-2-16:2-monogalactosyldiacylglycerol + dioxygen + reduced ferredoxin [iron-sulfur] cluster + H+ = 1-18:3-2-16:3-monogalactosyldiacylglycerol + H2O + oxidized ferredoxin [iron-sulfur] cluster
   note: natural substrates, generic, protein
   ids: MetaCyc RXN-8309
- sn-2 acyl-lipid omega-3 desaturase (ferredoxin) (EC 1.14.19.35) [Arabidopsis thaliana FAD7, FAD8]: 1-18:2-2-18:2-digalactosyldiacylglycerol + dioxygen + reduced ferredoxin [iron-sulfur] cluster + H+ = 1-18:3-2-18:2-digalactosyldiacylglycerol + H2O + oxidized ferredoxin [iron-sulfur] cluster
   note: natural substrates, generic, protein
   ids: MetaCyc RXN-8310
- sn-2 acyl-lipid omega-3 desaturase (ferredoxin) (EC 1.14.19.35) [Arabidopsis thaliana FAD7, FAD8]: 1-18:3-2-18:2-digalactosyldiacylglycerol + dioxygen + reduced ferredoxin [iron-sulfur] cluster + H+ = 1-18:3-2-18:3-digalactosyldiacylglycerol + H2O + oxidized ferredoxin [iron-sulfur] cluster
   note: natural substrates, generic, protein
   ids: MetaCyc RXN-8311
- sn-2 acyl-lipid omega-3 desaturase (ferredoxin) (EC 1.14.19.35) [Arabidopsis thaliana FAD7, FAD8]: 1-18:2-2-18:2-digalactosyldiacylglycerol + dioxygen + reduced ferredoxin [iron-sulfur] cluster + H+ = 1-18:2-2-18:3-digalactosyldiacylglycerol + H2O + oxidized ferredoxin [iron-sulfur] cluster
   note: natural substrates, generic, protein
   ids: MetaCyc RXN-8313
- sn-2 acyl-lipid omega-3 desaturase (ferredoxin) (EC 1.14.19.35) [Arabidopsis thaliana FAD7, FAD8]: 1-18:2-2-18:3-digalactosyldiacylglycerol + dioxygen + reduced ferredoxin [iron-sulfur] cluster + H+ = 1-18:3-2-18:3-digalactosyldiacylglycerol + H2O + oxidized ferredoxin [iron-sulfur] cluster
   note: natural substrates, generic, protein
   ids: MetaCyc RXN-8314
- acyl-lipid (n+3)-(Z)-desaturase (ferredoxin) (EC 1.14.19.23) [Arabidopsis thaliana FAD6]: 1-18:1-2-16:0-digalactosyldiacylglycerol + dioxygen + reduced ferredoxin [iron-sulfur] cluster + H+ = 1-18:2-2-16:0-digalactosyldiacylglycerol + H2O + oxidized ferredoxin [iron-sulfur] cluster
   note: natural substrates, generic, protein
   ids: MetaCyc RXN-8363
- sn-2 acyl-lipid omega-3 desaturase (ferredoxin) (EC 1.14.19.35) [Arabidopsis thaliana FAD7, FAD8]: 1-18:2-2-16:0-digalactosyldiacylglycerol + dioxygen + reduced two electron carrier = 1-18:3-2-16:0-digalactosyldiacylglycerol + H2O + oxidized electron carrier
   note: natural substrates, generic
   ids: MetaCyc RXN-8364
- sn-2 acyl-lipid omega-3 desaturase (ferredoxin) (EC 1.14.19.35) [Arabidopsis thaliana FAD7, FAD8]: 1-16:0-2-18:2-digalactosyldiacylglycerol + dioxygen + reduced ferredoxin [iron-sulfur] cluster + H+ = 1-16:0-2-18:3-digalactosyldiacylglycerol + H2O + oxidized ferredoxin [iron-sulfur] cluster
   note: natural substrates, generic, protein
   ids: MetaCyc RXN-8365
- sn-2 acyl-lipid omega-3 desaturase (ferredoxin) (EC 1.14.19.35) [Arabidopsis thaliana FAD7, FAD8]: 1-18:2-2-18:2-monogalactosyldiacylglycerol + dioxygen + reduced ferredoxin [iron-sulfur] cluster + H+ = 1-18:3-2-18:2-monogalactosyldiacylglycerol + H2O + oxidized ferredoxin [iron-sulfur] cluster
   note: natural substrates, generic, protein
   ids: MetaCyc RXN-8366
- sn-2 acyl-lipid omega-3 desaturase (ferredoxin) (EC 1.14.19.35) [Arabidopsis thaliana FAD7, FAD8]: 1-18:2-2-18:2-monogalactosyldiacylglycerol + dioxygen + reduced ferredoxin [iron-sulfur] cluster + H+ = 1-18:2-2-18:3-monogalactosyldiacylglycerol + H2O + oxidized ferredoxin [iron-sulfur] cluster
   note: natural substrates, generic, protein
   ids: MetaCyc RXN-8367
- sn-2 acyl-lipid omega-3 desaturase (ferredoxin) (EC 1.14.19.35) [Arabidopsis thaliana FAD7, FAD8]: 1-18:2-2-18:3-monogalactosyldiacylglycerol + dioxygen + reduced ferredoxin [iron-sulfur] cluster + H+ = 1-18:3-2-18:3-monogalactosyldiacylglycerol + H2O + oxidized ferredoxin [iron-sulfur] cluster
   note: natural substrates, generic, protein
   ids: MetaCyc RXN-8368
- thiophene-2-carbonyl-CoA monooxygenase (EC 1.14.99.35): 1-18:3-2-18:2-monogalactosyldiacylglycerol + dioxygen + reduced ferredoxin [iron-sulfur] cluster + H+ = 1-18:3-2-18:3-monogalactosyldiacylglycerol + H2O + oxidized ferredoxin [iron-sulfur] cluster
   note: natural substrates, generic, protein
   ids: MetaCyc RXN-8369
Gene names in square brackets are Swiss-Prot proteins with that EC number.

Pathway: glycolipid desaturation (MetaCyc pathway; reactions matched in BKMS-react)